Pathway figure: Current understanding of epigenetics mechanism as a novel target in reducing cancer stem cells resistance
Paper: Current understanding of epigenetics mechanism as a novel target in reducing cancer stem cells resistance. Saeedeh Keyvani-Ghamsari, et al. Clin Epigenetics. 2021;13:120. PMC8164819, F6
Possible Homo sapiens genes, matched automatically to the figure's text: SMAD5, SMAD1, SMAD4, NODAL, TGFBR1, SMAD2, SMAD3, FRS2, FOS

Caption: BMP, TGF-β and the FGF pathways in CSCs. BMP signaling is involved in CSC differentiation. The TGF-β/ Activin/Nodal pathway has different function in CSCs according to cancer type such as CSC self-renewal. TGF-β and the FGF pathways have role in pluripotency of CSCs
